Ortholog: iron-siderophore transport system permease protein
KEGG ortholog K25283
Symbol: yclO, ceuC

[Functional classification]
- KEGG Orthology (KO) > Brite Hierarchies > Protein families: signaling and cellular processes > Transporters
- Transporters > ABC transporters, prokaryotic type > Metallic cation, iron-siderophore and vitamin B12 transporters > Iron-siderophore transporter

[Genes in model organisms]
- Bacillus subtilis subsp. subtilis 168: yclO

[Cross-references]
- COG: COG4605
- TC: 3.A.1.14

[References]
- Zawadzka AM et al. Characterization of a Bacillus subtilis transporter for petrobactin, an anthrax stealth siderophore. Proc Natl Acad Sci U S A 106:21854-9 (2009) doi:10.1073/pnas.0904793106
